2-heptyl-3-hydroxy-4(1H)-quinolone + O2 = N-octanoylanthranilate + CO + H(+)
Rhea reaction RHEA:60352

Left side:
- 2-heptyl-3-hydroxy-4(1H)-quinolone [2-heptyl-3-hydroxy-4-quinolone]: CHEBI:29472; formula C16H21NO2, charge 0; SMILES CCCCCCCc1[nH]c2ccccc2c(=O)c1O
- O2 [dioxygen]: CHEBI:15379; formula O2, charge 0; SMILES O=O
Right side:
- N-octanoylanthranilate: CHEBI:143722; formula C15H20NO3, charge -1; SMILES CCCCCCCC(=O)Nc1ccccc1C(=O)[O-]
- CO [carbon monoxide]: CHEBI:17245; formula CO, charge 0; SMILES [C-]#[O+]
- H(+) [hydron]: CHEBI:15378; formula H, charge 1; SMILES [H+]
Reaction SMILES (left to right): CCCCCCCC1=C(O)C(=O)C2=C(C=CC=C2)N1.O=O>>CCCCCCCC(=O)NC1=C(C(=O)[O-])C=CC=C1.[C-]#[O+].[H+]
Status: approved, chemically balanced.

Enzymes curated in Swiss-Prot (3 proteins, 2 organisms):
- Mycobacteroides abscessus (strain ATCC 19977 / DSM 44196 / CCUG 20993 / CIP 104536 / JCM 13569 / NCTC 13031 / TMC 1543 / L948) (Mycobacterium abscessus): aqdC, 2-heptyl-3-hydroxy-4(1H)-quinolone dioxygenase (B1MFK2; physiological direction left-to-right; experimental; PMID:28303132, PMID:31228546)
- Rhodococcus erythropolis (Arthrobacter picolinophilus): aqdC1, 2-heptyl-3-hydroxy-4-quinolone dioxygenase AqdC1 (A0A0E4AE72; physiological direction left-to-right; experimental; PMID:26319870); aqdC2, 2-heptyl-3-hydroxy-4-quinolone dioxygenase AqdC2 (A0A0E4AE82; physiological direction left-to-right; experimental; PMID:26319870)

Literature: PMID:26319870
